# Glycerol-3-phosphate dehydrogenase [NAD+], cytoplasmic (gene GPD1, UniProt Q5EA88, BMDBP00931) (part 28 of 47)

Organism: Bos taurus

## Pathways
De Novo Triacylglycerol Biosynthesis TG(18:1(9Z)/18:3(9Z,12Z,15Z)/18:4(6Z,9Z,12Z,15Z)) (SMP0075191); De Novo Triacylglycerol Biosynthesis TG(18:1(9Z)/18:3(9Z,12Z,15Z)/20:0) (SMP0075192); De Novo Triacylglycerol Biosynthesis TG(18:1(9Z)/18:3(9Z,12Z,15Z)/20:1(11Z)) (SMP0075193); De Novo Triacylglycerol Biosynthesis TG(18:1(9Z)/18:3(9Z,12Z,15Z)/20:2(11Z,14Z)) (SMP0075194); De Novo Triacylglycerol Biosynthesis TG(18:1(9Z)/18:3(9Z,12Z,15Z)/20:3(5Z,8Z,11Z)) (SMP0075195); De Novo Triacylglycerol Biosynthesis TG(18:1(9Z)/18:3(9Z,12Z,15Z)/20:3(8Z,11Z,14Z)) (SMP0075196); De Novo Triacylglycerol Biosynthesis TG(18:1(9Z)/18:3(9Z,12Z,15Z)/20:4(5Z,8Z,11Z,14Z)) (SMP0075197); De Novo Triacylglycerol Biosynthesis TG(18:1(9Z)/18:3(9Z,12Z,15Z)/20:4(8Z,11Z,14Z,17Z)) (SMP0075198); De Novo Triacylglycerol Biosynthesis TG(18:1(9Z)/18:3(9Z,12Z,15Z)/20:5(5Z,8Z,11Z,14Z,17Z)) (SMP0075199); De Novo Triacylglycerol Biosynthesis TG(18:1(9Z)/18:3(9Z,12Z,15Z)/22:0) (SMP0075200); De Novo Triacylglycerol Biosynthesis TG(18:1(9Z)/18:3(9Z,12Z,15Z)/22:1(13Z)) (SMP0075201); De Novo Triacylglycerol Biosynthesis TG(18:1(9Z)/18:3(9Z,12Z,15Z)/22:2(13Z,16Z)) (SMP0075202); De Novo Triacylglycerol Biosynthesis TG(18:1(9Z)/18:3(9Z,12Z,15Z)/22:4(7Z,10Z,13Z,16Z)) (SMP0075203); De Novo Triacylglycerol Biosynthesis TG(18:1(9Z)/18:3(9Z,12Z,15Z)/22:5(4Z,7Z,10Z,13Z,16Z)) (SMP0075204); De Novo Triacylglycerol Biosynthesis TG(18:1(9Z)/18:3(9Z,12Z,15Z)/22:5(7Z,10Z,13Z,16Z,19Z)) (SMP0075205); De Novo Triacylglycerol Biosynthesis TG(18:1(9Z)/18:3(9Z,12Z,15Z)/22:6(4Z,7Z,10Z,13Z,16Z,19Z)) (SMP0075206); De Novo Triacylglycerol Biosynthesis TG(18:1(9Z)/18:3(9Z,12Z,15Z)/24:0) (SMP0075207); De Novo Triacylglycerol Biosynthesis TG(18:1(9Z)/18:3(9Z,12Z,15Z)/24:1(15Z)) (SMP0075208); De Novo Triacylglycerol Biosynthesis TG(18:1(9Z)/18:4(6Z,9Z,12Z,15Z)/18:4(6Z,9Z,12Z,15Z)) (SMP0075209); De Novo Triacylglycerol Biosynthesis TG(18:1(9Z)/18:4(6Z,9Z,12Z,15Z)/20:0) (SMP0075210); De Novo Triacylglycerol Biosynthesis TG(18:1(9Z)/18:4(6Z,9Z,12Z,15Z)/20:1(11Z)) (SMP0075211); De Novo Triacylglycerol Biosynthesis TG(18:1(9Z)/18:4(6Z,9Z,12Z,15Z)/20:2(11Z,14Z)) (SMP0075212); De Novo Triacylglycerol Biosynthesis TG(18:1(9Z)/18:4(6Z,9Z,12Z,15Z)/20:3(5Z,8Z,11Z)) (SMP0075213); De Novo Triacylglycerol Biosynthesis TG(18:1(9Z)/18:4(6Z,9Z,12Z,15Z)/20:3(8Z,11Z,14Z)) (SMP0075214); De Novo Triacylglycerol Biosynthesis TG(18:1(9Z)/18:4(6Z,9Z,12Z,15Z)/20:4(5Z,8Z,11Z,14Z)) (SMP0075215); De Novo Triacylglycerol Biosynthesis TG(18:1(9Z)/18:4(6Z,9Z,12Z,15Z)/20:4(8Z,11Z,14Z,17Z)) (SMP0075216); De Novo Triacylglycerol Biosynthesis TG(18:1(9Z)/18:4(6Z,9Z,12Z,15Z)/20:5(5Z,8Z,11Z,14Z,17Z)) (SMP0075217); De Novo Triacylglycerol Biosynthesis TG(18:1(9Z)/18:4(6Z,9Z,12Z,15Z)/22:0) (SMP0075218); De Novo Triacylglycerol Biosynthesis TG(18:1(9Z)/18:4(6Z,9Z,12Z,15Z)/22:1(13Z)) (SMP0075219); De Novo Triacylglycerol Biosynthesis TG(18:1(9Z)/18:4(6Z,9Z,12Z,15Z)/22:2(13Z,16Z)) (SMP0075220); De Novo Triacylglycerol Biosynthesis TG(18:1(9Z)/18:4(6Z,9Z,12Z,15Z)/22:4(7Z,10Z,13Z,16Z)) (SMP0075221); De Novo Triacylglycerol Biosynthesis TG(18:1(9Z)/18:4(6Z,9Z,12Z,15Z)/22:5(4Z,7Z,10Z,13Z,16Z)) (SMP0075222); De Novo Triacylglycerol Biosynthesis TG(18:1(9Z)/18:4(6Z,9Z,12Z,15Z)/22:5(7Z,10Z,13Z,16Z,19Z)) (SMP0075223); De Novo Triacylglycerol Biosynthesis TG(18:1(9Z)/18:4(6Z,9Z,12Z,15Z)/22:6(4Z,7Z,10Z,13Z,16Z,19Z)) (SMP0075224); De Novo Triacylglycerol Biosynthesis TG(18:1(9Z)/18:4(6Z,9Z,12Z,15Z)/24:0) (SMP0075225); De Novo Triacylglycerol Biosynthesis TG(18:1(9Z)/18:4(6Z,9Z,12Z,15Z)/24:1(15Z)) (SMP0075226); De Novo Triacylglycerol Biosynthesis TG(18:1(9Z)/20:0/20:0) (SMP0075227); De Novo Triacylglycerol Biosynthesis TG(18:1(9Z)/20:0/20:1(11Z)) (SMP0075228); De Novo Triacylglycerol Biosynthesis TG(18:1(9Z)/20:0/20:2(11Z,14Z)) (SMP0075229); De Novo Triacylglycerol Biosynthesis TG(18:1(9Z)/20:0/20:3(5Z,8Z,11Z)) (SMP0075230); De Novo Triacylglycerol Biosynthesis TG(18:1(9Z)/20:0/20:3(8Z,11Z,14Z)) (SMP0075231); De Novo Triacylglycerol Biosynthesis TG(18:1(9Z)/20:0/20:4(5Z,8Z,11Z,14Z)) (SMP0075232); De Novo Triacylglycerol Biosynthesis TG(18:1(9Z)/20:0/20:4(8Z,11Z,14Z,17Z)) (SMP0075233); De Novo Triacylglycerol Biosynthesis TG(18:1(9Z)/20:0/20:5(5Z,8Z,11Z,14Z,17Z)) (SMP0075234); De Novo Triacylglycerol Biosynthesis TG(18:1(9Z)/20:0/22:0) (SMP0075235); De Novo Triacylglycerol Biosynthesis TG(18:1(9Z)/20:0/22:1(13Z)) (SMP0075236); De Novo Triacylglycerol Biosynthesis TG(18:1(9Z)/20:0/22:2(13Z,16Z)) (SMP0075237); De Novo Triacylglycerol Biosynthesis TG(18:1(9Z)/20:0/22:4(7Z,10Z,13Z,16Z)) (SMP0075238); De Novo Triacylglycerol Biosynthesis TG(18:1(9Z)/20:0/22:5(4Z,7Z,10Z,13Z,16Z)) (SMP0075239); De Novo Triacylglycerol Biosynthesis TG(18:1(9Z)/20:0/22:5(7Z,10Z,13Z,16Z,19Z)) (SMP0075240); De Novo Triacylglycerol Biosynthesis TG(18:1(9Z)/20:0/22:6(4Z,7Z,10Z,13Z,16Z,19Z)) (SMP0075241); De Novo Triacylglycerol Biosynthesis TG(18:1(9Z)/20:0/24:0) (SMP0075242); De Novo Triacylglycerol Biosynthesis TG(18:1(9Z)/20:0/24:1(15Z)) (SMP0075243); De Novo Triacylglycerol Biosynthesis TG(18:1(9Z)/20:1(11Z)/20:1(11Z)) (SMP0075244); De Novo Triacylglycerol Biosynthesis TG(18:1(9Z)/20:1(11Z)/20:2(11Z,14Z)) (SMP0075245); De Novo Triacylglycerol Biosynthesis TG(18:1(9Z)/20:1(11Z)/20:3(5Z,8Z,11Z)) (SMP0075246); De Novo Triacylglycerol Biosynthesis TG(18:1(9Z)/20:1(11Z)/20:3(8Z,11Z,14Z)) (SMP0075247); De Novo Triacylglycerol Biosynthesis TG(18:1(9Z)/20:1(11Z)/20:4(5Z,8Z,11Z,14Z)) (SMP0075248); De Novo Triacylglycerol Biosynthesis TG(18:1(9Z)/20:1(11Z)/20:4(8Z,11Z,14Z,17Z)) (SMP0075249); De Novo Triacylglycerol Biosynthesis TG(18:1(9Z)/20:1(11Z)/20:5(5Z,8Z,11Z,14Z,17Z)) (SMP0075250); De Novo Triacylglycerol Biosynthesis TG(18:1(9Z)/20:1(11Z)/22:0) (SMP0075251); De Novo Triacylglycerol Biosynthesis TG(18:1(9Z)/20:1(11Z)/22:1(13Z)) (SMP0075252); De Novo Triacylglycerol Biosynthesis TG(18:1(9Z)/20:1(11Z)/22:2(13Z,16Z)) (SMP0075253); De Novo Triacylglycerol Biosynthesis TG(18:1(9Z)/20:1(11Z)/22:4(7Z,10Z,13Z,16Z)) (SMP0075254); De Novo Triacylglycerol Biosynthesis TG(18:1(9Z)/20:1(11Z)/22:5(4Z,7Z,10Z,13Z,16Z)) (SMP0075255); De Novo Triacylglycerol Biosynthesis TG(18:1(9Z)/20:1(11Z)/22:5(7Z,10Z,13Z,16Z,19Z)) (SMP0075256); De Novo Triacylglycerol Biosynthesis TG(18:1(9Z)/20:1(11Z)/22:6(4Z,7Z,10Z,13Z,16Z,19Z)) (SMP0075257); De Novo Triacylglycerol Biosynthesis TG(18:1(9Z)/20:1(11Z)/24:0) (SMP0075258); De Novo Triacylglycerol Biosynthesis TG(18:1(9Z)/20:1(11Z)/24:1(15Z)) (SMP0075259); De Novo Triacylglycerol Biosynthesis TG(18:1(9Z)/20:2(11Z,14Z)/20:2(11Z,14Z)) (SMP0075260); De Novo Triacylglycerol Biosynthesis TG(18:1(9Z)/20:2(11Z,14Z)/20:3(5Z,8Z,11Z)) (SMP0075261); De Novo Triacylglycerol Biosynthesis TG(18:1(9Z)/20:2(11Z,14Z)/20:3(8Z,11Z,14Z)) (SMP0075262); De Novo Triacylglycerol Biosynthesis TG(18:1(9Z)/20:2(11Z,14Z)/20:4(5Z,8Z,11Z,14Z)) (SMP0075263); De Novo Triacylglycerol Biosynthesis TG(18:1(9Z)/20:2(11Z,14Z)/20:4(8Z,11Z,14Z,17Z)) (SMP0075264); De Novo Triacylglycerol Biosynthesis TG(18:1(9Z)/20:2(11Z,14Z)/20:5(5Z,8Z,11Z,14Z,17Z)) (SMP0075265); De Novo Triacylglycerol Biosynthesis TG(18:1(9Z)/20:2(11Z,14Z)/22:0) (SMP0075266); De Novo Triacylglycerol Biosynthesis TG(18:1(9Z)/20:2(11Z,14Z)/22:1(13Z)) (SMP0075267); De Novo Triacylglycerol Biosynthesis TG(18:1(9Z)/20:2(11Z,14Z)/22:2(13Z,16Z)) (SMP0075268); De Novo Triacylglycerol Biosynthesis TG(18:1(9Z)/20:2(11Z,14Z)/22:4(7Z,10Z,13Z,16Z)) (SMP0075269); De Novo Triacylglycerol Biosynthesis TG(18:1(9Z)/20:2(11Z,14Z)/22:5(4Z,7Z,10Z,13Z,16Z)) (SMP0075270); De Novo Triacylglycerol Biosynthesis TG(18:1(9Z)/20:2(11Z,14Z)/22:5(7Z,10Z,13Z,16Z,19Z)) (SMP0075271); De Novo Triacylglycerol Biosynthesis TG(18:1(9Z)/20:2(11Z,14Z)/22:6(4Z,7Z,10Z,13Z,16Z,19Z)) (SMP0075272); De Novo Triacylglycerol Biosynthesis TG(18:1(9Z)/20:2(11Z,14Z)/24:0) (SMP0075273); De Novo Triacylglycerol Biosynthesis TG(18:1(9Z)/20:2(11Z,14Z)/24:1(15Z)) (SMP0075274); De Novo Triacylglycerol Biosynthesis TG(18:1(9Z)/20:3(5Z,8Z,11Z)/20:3(5Z,8Z,11Z)) (SMP0075275); De Novo Triacylglycerol Biosynthesis TG(18:1(9Z)/20:3(5Z,8Z,11Z)/20:3(8Z,11Z,14Z)) (SMP0075276); De Novo Triacylglycerol Biosynthesis TG(18:1(9Z)/20:3(5Z,8Z,11Z)/20:4(5Z,8Z,11Z,14Z)) (SMP0075277); De Novo Triacylglycerol Biosynthesis TG(18:1(9Z)/20:3(5Z,8Z,11Z)/20:4(8Z,11Z,14Z,17Z)) (SMP0075278); De Novo Triacylglycerol Biosynthesis TG(18:1(9Z)/20:3(5Z,8Z,11Z)/20:5(5Z,8Z,11Z,14Z,17Z)) (SMP0075279); De Novo Triacylglycerol Biosynthesis TG(18:1(9Z)/20:3(5Z,8Z,11Z)/22:0) (SMP0075280); De Novo Triacylglycerol Biosynthesis TG(18:1(9Z)/20:3(5Z,8Z,11Z)/22:1(13Z)) (SMP0075281); De Novo Triacylglycerol Biosynthesis TG(18:1(9Z)/20:3(5Z,8Z,11Z)/22:2(13Z,16Z)) (SMP0075282); De Novo Triacylglycerol Biosynthesis TG(18:1(9Z)/20:3(5Z,8Z,11Z)/22:4(7Z,10Z,13Z,16Z)) (SMP0075283); De Novo Triacylglycerol Biosynthesis TG(18:1(9Z)/20:3(5Z,8Z,11Z)/22:5(4Z,7Z,10Z,13Z,16Z)) (SMP0075284); De Novo Triacylglycerol Biosynthesis TG(18:1(9Z)/20:3(5Z,8Z,11Z)/22:5(7Z,10Z,13Z,16Z,19Z)) (SMP0075285); De Novo Triacylglycerol Biosynthesis TG(18:1(9Z)/20:3(5Z,8Z,11Z)/22:6(4Z,7Z,10Z,13Z,16Z,19Z)) (SMP0075286); De Novo Triacylglycerol Biosynthesis TG(18:1(9Z)/20:3(5Z,8Z,11Z)/24:0) (SMP0075287); De Novo Triacylglycerol Biosynthesis TG(18:1(9Z)/20:3(5Z,8Z,11Z)/24:1(15Z)) (SMP0075288); De Novo Triacylglycerol Biosynthesis TG(18:1(9Z)/20:3(8Z,11Z,14Z)/20:3(8Z,11Z,14Z)) (SMP0075289); De Novo Triacylglycerol Biosynthesis TG(18:1(9Z)/20:3(8Z,11Z,14Z)/20:4(5Z,8Z,11Z,14Z)) (SMP0075290); De Novo Triacylglycerol Biosynthesis TG(18:1(9Z)/20:3(8Z,11Z,14Z)/20:4(8Z,11Z,14Z,17Z)) (SMP0075291); De Novo Triacylglycerol Biosynthesis TG(18:1(9Z)/20:3(8Z,11Z,14Z)/20:5(5Z,8Z,11Z,14Z,17Z)) (SMP0075292); De Novo Triacylglycerol Biosynthesis TG(18:1(9Z)/20:3(8Z,11Z,14Z)/22:0) (SMP0075293); De Novo Triacylglycerol Biosynthesis TG(18:1(9Z)/20:3(8Z,11Z,14Z)/22:1(13Z)) (SMP0075294); De Novo Triacylglycerol Biosynthesis TG(18:1(9Z)/20:3(8Z,11Z,14Z)/22:2(13Z,16Z)) (SMP0075295); De Novo Triacylglycerol Biosynthesis TG(18:1(9Z)/20:3(8Z,11Z,14Z)/22:4(7Z,10Z,13Z,16Z)) (SMP0075296); De Novo Triacylglycerol Biosynthesis TG(18:1(9Z)/20:3(8Z,11Z,14Z)/22:5(4Z,7Z,10Z,13Z,16Z)) (SMP0075297); De Novo Triacylglycerol Biosynthesis TG(18:1(9Z)/20:3(8Z,11Z,14Z)/22:5(7Z,10Z,13Z,16Z,19Z)) (SMP0075298); De Novo Triacylglycerol Biosynthesis TG(18:1(9Z)/20:3(8Z,11Z,14Z)/22:6(4Z,7Z,10Z,13Z,16Z,19Z)) (SMP0075299); De Novo Triacylglycerol Biosynthesis TG(18:1(9Z)/20:3(8Z,11Z,14Z)/24:0) (SMP0075300); De Novo Triacylglycerol Biosynthesis TG(18:1(9Z)/20:3(8Z,11Z,14Z)/24:1(15Z)) (SMP0075301); De Novo Triacylglycerol Biosynthesis TG(18:1(9Z)/20:4(5Z,8Z,11Z,14Z)/20:4(5Z,8Z,11Z,14Z)) (SMP0075302); De Novo Triacylglycerol Biosynthesis TG(18:1(9Z)/20:4(5Z,8Z,11Z,14Z)/20:4(8Z,11Z,14Z,17Z)) (SMP0075303); De Novo Triacylglycerol Biosynthesis TG(18:1(9Z)/20:4(5Z,8Z,11Z,14Z)/20:5(5Z,8Z,11Z,14Z,17Z)) (SMP0075304); De Novo Triacylglycerol Biosynthesis TG(18:1(9Z)/20:4(5Z,8Z,11Z,14Z)/22:0) (SMP0075305); De Novo Triacylglycerol Biosynthesis TG(18:1(9Z)/20:4(5Z,8Z,11Z,14Z)/22:1(13Z)) (SMP0075306); De Novo Triacylglycerol Biosynthesis TG(18:1(9Z)/20:4(5Z,8Z,11Z,14Z)/22:2(13Z,16Z)) (SMP0075307); De Novo Triacylglycerol Biosynthesis TG(18:1(9Z)/20:4(5Z,8Z,11Z,14Z)/22:4(7Z,10Z,13Z,16Z)) (SMP0075308); De Novo Triacylglycerol Biosynthesis TG(18:1(9Z)/20:4(5Z,8Z,11Z,14Z)/22:5(4Z,7Z,10Z,13Z,16Z)) (SMP0075309); De Novo Triacylglycerol Biosynthesis TG(18:1(9Z)/20:4(5Z,8Z,11Z,14Z)/22:5(7Z,10Z,13Z,16Z,19Z)) (SMP0075310); De Novo Triacylglycerol Biosynthesis TG(18:1(9Z)/20:4(5Z,8Z,11Z,14Z)/22:6(4Z,7Z,10Z,13Z,16Z,19Z)) (SMP0075311); De Novo Triacylglycerol Biosynthesis TG(18:1(9Z)/20:4(5Z,8Z,11Z,14Z)/24:0) (SMP0075312); De Novo Triacylglycerol Biosynthesis TG(18:1(9Z)/20:4(5Z,8Z,11Z,14Z)/24:1(15Z)) (SMP0075313); De Novo Triacylglycerol Biosynthesis TG(18:1(9Z)/20:4(8Z,11Z,14Z,17Z)/20:4(8Z,11Z,14Z,17Z)) (SMP0075314); De Novo Triacylglycerol Biosynthesis TG(18:1(9Z)/20:4(8Z,11Z,14Z,17Z)/20:5(5Z,8Z,11Z,14Z,17Z)) (SMP0075315); De Novo Triacylglycerol Biosynthesis TG(18:1(9Z)/20:4(8Z,11Z,14Z,17Z)/22:0) (SMP0075316); De Novo Triacylglycerol Biosynthesis TG(18:1(9Z)/20:4(8Z,11Z,14Z,17Z)/22:1(13Z)) (SMP0075317); De Novo Triacylglycerol Biosynthesis TG(18:1(9Z)/20:4(8Z,11Z,14Z,17Z)/22:2(13Z,16Z)) (SMP0075318); De Novo Triacylglycerol Biosynthesis TG(18:1(9Z)/20:4(8Z,11Z,14Z,17Z)/22:4(7Z,10Z,13Z,16Z)) (SMP0075319); De Novo Triacylglycerol Biosynthesis TG(18:1(9Z)/20:4(8Z,11Z,14Z,17Z)/22:5(4Z,7Z,10Z,13Z,16Z)) (SMP0075320); De Novo Triacylglycerol Biosynthesis TG(18:1(9Z)/20:4(8Z,11Z,14Z,17Z)/22:5(7Z,10Z,13Z,16Z,19Z)) (SMP0075321); De Novo Triacylglycerol Biosynthesis TG(18:1(9Z)/20:4(8Z,11Z,14Z,17Z)/22:6(4Z,7Z,10Z,13Z,16Z,19Z)) (SMP0075322); De Novo Triacylglycerol Biosynthesis TG(18:1(9Z)/20:4(8Z,11Z,14Z,17Z)/24:0) (SMP0075323); De Novo Triacylglycerol Biosynthesis TG(18:1(9Z)/20:4(8Z,11Z,14Z,17Z)/24:1(15Z)) (SMP0075324); De Novo Triacylglycerol Biosynthesis TG(18:1(9Z)/20:5(5Z,8Z,11Z,14Z,17Z)/20:5(5Z,8Z,11Z,14Z,17Z)) (SMP0075325); De Novo Triacylglycerol Biosynthesis TG(18:1(9Z)/20:5(5Z,8Z,11Z,14Z,17Z)/22:0) (SMP0075326); De Novo Triacylglycerol Biosynthesis TG(18:1(9Z)/20:5(5Z,8Z,11Z,14Z,17Z)/22:1(13Z)) (SMP0075327); De Novo Triacylglycerol Biosynthesis TG(18:1(9Z)/20:5(5Z,8Z,11Z,14Z,17Z)/22:2(13Z,16Z)) (SMP0075328); De Novo Triacylglycerol Biosynthesis TG(18:1(9Z)/20:5(5Z,8Z,11Z,14Z,17Z)/22:4(7Z,10Z,13Z,16Z)) (SMP0075329); De Novo Triacylglycerol Biosynthesis TG(18:1(9Z)/20:5(5Z,8Z,11Z,14Z,17Z)/22:5(4Z,7Z,10Z,13Z,16Z)) (SMP0075330); De Novo Triacylglycerol Biosynthesis TG(18:1(9Z)/20:5(5Z,8Z,11Z,14Z,17Z)/22:5(7Z,10Z,13Z,16Z,19Z)) (SMP0075331); De Novo Triacylglycerol Biosynthesis TG(18:1(9Z)/20:5(5Z,8Z,11Z,14Z,17Z)/22:6(4Z,7Z,10Z,13Z,16Z,19Z)) (SMP0075332); De Novo Triacylglycerol Biosynthesis TG(18:1(9Z)/20:5(5Z,8Z,11Z,14Z,17Z)/24:0) (SMP0075333); De Novo Triacylglycerol Biosynthesis TG(18:1(9Z)/20:5(5Z,8Z,11Z,14Z,17Z)/24:1(15Z)) (SMP0075334); De Novo Triacylglycerol Biosynthesis TG(18:1(9Z)/22:0/22:0) (SMP0075335); De Novo Triacylglycerol Biosynthesis TG(18:1(9Z)/22:0/22:1(13Z)) (SMP0075336); De Novo Triacylglycerol Biosynthesis TG(18:1(9Z)/22:0/22:2(13Z,16Z)) (SMP0075337); De Novo Triacylglycerol Biosynthesis TG(18:1(9Z)/22:0/22:4(7Z,10Z,13Z,16Z)) (SMP0075338); De Novo Triacylglycerol Biosynthesis TG(18:1(9Z)/22:0/22:5(4Z,7Z,10Z,13Z,16Z)) (SMP0075339); De Novo Triacylglycerol Biosynthesis TG(18:1(9Z)/22:0/22:5(7Z,10Z,13Z,16Z,19Z)) (SMP0075340); De Novo Triacylglycerol Biosynthesis TG(18:1(9Z)/22:0/22:6(4Z,7Z,10Z,13Z,16Z,19Z)) (SMP0075341); De Novo Triacylglycerol Biosynthesis TG(18:1(9Z)/22:0/24:0) (SMP0075342); De Novo Triacylglycerol Biosynthesis TG(18:1(9Z)/22:0/24:1(15Z)) (SMP0075343); De Novo Triacylglycerol Biosynthesis TG(18:1(9Z)/22:1(13Z)/22:1(13Z)) (SMP0075344); De Novo Triacylglycerol Biosynthesis TG(18:1(9Z)/22:1(13Z)/22:2(13Z,16Z)) (SMP0075345); De Novo Triacylglycerol Biosynthesis TG(18:1(9Z)/22:1(13Z)/22:4(7Z,10Z,13Z,16Z)) (SMP0075346); De Novo Triacylglycerol Biosynthesis TG(18:1(9Z)/22:1(13Z)/22:5(4Z,7Z,10Z,13Z,16Z)) (SMP0075347); De Novo Triacylglycerol Biosynthesis TG(18:1(9Z)/22:1(13Z)/22:5(7Z,10Z,13Z,16Z,19Z)) (SMP0075348); De Novo Triacylglycerol Biosynthesis TG(18:1(9Z)/22:1(13Z)/22:6(4Z,7Z,10Z,13Z,16Z,19Z)) (SMP0075349); De Novo Triacylglycerol Biosynthesis TG(18:1(9Z)/22:1(13Z)/24:0) (SMP0075350); De Novo Triacylglycerol Biosynthesis TG(18:1(9Z)/22:1(13Z)/24:1(15Z)) (SMP0075351); De Novo Triacylglycerol Biosynthesis TG(18:1(9Z)/22:2(13Z,16Z)/22:2(13Z,16Z)) (SMP0075352); De Novo Triacylglycerol Biosynthesis TG(18:1(9Z)/22:2(13Z,16Z)/22:4(7Z,10Z,13Z,16Z)) (SMP0075353); De Novo Triacylglycerol Biosynthesis TG(18:1(9Z)/22:2(13Z,16Z)/22:5(4Z,7Z,10Z,13Z,16Z)) (SMP0075354); De Novo Triacylglycerol Biosynthesis TG(18:1(9Z)/22:2(13Z,16Z)/22:5(7Z,10Z,13Z,16Z,19Z)) (SMP0075355); De Novo Triacylglycerol Biosynthesis TG(18:1(9Z)/22:2(13Z,16Z)/22:6(4Z,7Z,10Z,13Z,16Z,19Z)) (SMP0075356); De Novo Triacylglycerol Biosynthesis TG(18:1(9Z)/22:2(13Z,16Z)/24:0) (SMP0075357); De Novo Triacylglycerol Biosynthesis TG(18:1(9Z)/22:2(13Z,16Z)/24:1(15Z)) (SMP0075358); De Novo Triacylglycerol Biosynthesis TG(18:1(9Z)/22:4(7Z,10Z,13Z,16Z)/22:4(7Z,10Z,13Z,16Z)) (SMP0075359); De Novo Triacylglycerol Biosynthesis TG(18:1(9Z)/22:4(7Z,10Z,13Z,16Z)/22:5(4Z,7Z,10Z,13Z,16Z)) (SMP0075360); De Novo Triacylglycerol Biosynthesis TG(18:1(9Z)/22:4(7Z,10Z,13Z,16Z)/22:5(7Z,10Z,13Z,16Z,19Z)) (SMP0075361); De Novo Triacylglycerol Biosynthesis TG(18:1(9Z)/22:4(7Z,10Z,13Z,16Z)/22:6(4Z,7Z,10Z,13Z,16Z,19Z)) (SMP0075362); De Novo Triacylglycerol Biosynthesis TG(18:1(9Z)/22:4(7Z,10Z,13Z,16Z)/24:0) (SMP0075363); De Novo Triacylglycerol Biosynthesis TG(18:1(9Z)/22:4(7Z,10Z,13Z,16Z)/24:1(15Z)) (SMP0075364); De Novo Triacylglycerol Biosynthesis TG(18:1(9Z)/22:5(4Z,7Z,10Z,13Z,16Z)/22:5(4Z,7Z,10Z,13Z,16Z)) (SMP0075365); De Novo Triacylglycerol Biosynthesis TG(18:1(9Z)/22:5(4Z,7Z,10Z,13Z,16Z)/22:5(7Z,10Z,13Z,16Z,19Z)) (SMP0075366); De Novo Triacylglycerol Biosynthesis TG(18:1(9Z)/22:5(4Z,7Z,10Z,13Z,16Z)/22:6(4Z,7Z,10Z,13Z,16Z,19Z)) (SMP0075367); De Novo Triacylglycerol Biosynthesis TG(18:1(9Z)/22:5(4Z,7Z,10Z,13Z,16Z)/24:0) (SMP0075368); De Novo Triacylglycerol Biosynthesis TG(18:1(9Z)/22:5(4Z,7Z,10Z,13Z,16Z)/24:1(15Z)) (SMP0075369); De Novo Triacylglycerol Biosynthesis TG(18:1(9Z)/22:5(7Z,10Z,13Z,16Z,19Z)/22:5(7Z,10Z,13Z,16Z,19Z)) (SMP0075370); De Novo Triacylglycerol Biosynthesis TG(18:1(9Z)/22:5(7Z,10Z,13Z,16Z,19Z)/22:6(4Z,7Z,10Z,13Z,16Z,19Z)) (SMP0075371); De Novo Triacylglycerol Biosynthesis TG(18:1(9Z)/22:5(7Z,10Z,13Z,16Z,19Z)/24:0) (SMP0075372); De Novo Triacylglycerol Biosynthesis TG(18:1(9Z)/22:5(7Z,10Z,13Z,16Z,19Z)/24:1(15Z)) (SMP0075373); De Novo Triacylglycerol Biosynthesis TG(18:1(9Z)/22:6(4Z,7Z,10Z,13Z,16Z,19Z)/22:6(4Z,7Z,10Z,13Z,16Z,19Z)) (SMP0075374); De Novo Triacylglycerol Biosynthesis TG(18:1(9Z)/22:6(4Z,7Z,10Z,13Z,16Z,19Z)/24:0) (SMP0075375); De Novo Triacylglycerol Biosynthesis TG(18:1(9Z)/22:6(4Z,7Z,10Z,13Z,16Z,19Z)/24:1(15Z)) (SMP0075376); De Novo Triacylglycerol Biosynthesis TG(18:1(9Z)/24:0/24:0) (SMP0075377); De Novo Triacylglycerol Biosynthesis TG(18:1(9Z)/24:0/24:1(15Z)) (SMP0075378); De Novo Triacylglycerol Biosynthesis TG(18:1(9Z)/24:1(15Z)/24:1(15Z)) (SMP0075379); De Novo Triacylglycerol Biosynthesis TG(18:2(9Z,12Z)/18:2(9Z,12Z)/18:2(9Z,12Z)) (SMP0075380); De Novo Triacylglycerol Biosynthesis TG(18:2(9Z,12Z)/18:2(9Z,12Z)/18:3(6Z,9Z,12Z)) (SMP0075381); De Novo Triacylglycerol Biosynthesis TG(18:2(9Z,12Z)/18:2(9Z,12Z)/18:3(9Z,12Z,15Z)) (SMP0075382); De Novo Triacylglycerol Biosynthesis TG(18:2(9Z,12Z)/18:2(9Z,12Z)/18:4(6Z,9Z,12Z,15Z)) (SMP0075383); De Novo Triacylglycerol Biosynthesis TG(18:2(9Z,12Z)/18:2(9Z,12Z)/20:0) (SMP0075384); De Novo Triacylglycerol Biosynthesis TG(18:2(9Z,12Z)/18:2(9Z,12Z)/20:1(11Z)) (SMP0075385); De Novo Triacylglycerol Biosynthesis TG(18:2(9Z,12Z)/18:2(9Z,12Z)/20:2(11Z,14Z)) (SMP0075386); De Novo Triacylglycerol Biosynthesis TG(18:2(9Z,12Z)/18:2(9Z,12Z)/20:3(5Z,8Z,11Z)) (SMP0075387); De Novo Triacylglycerol Biosynthesis TG(18:2(9Z,12Z)/18:2(9Z,12Z)/20:3(8Z,11Z,14Z)) (SMP0075388); De Novo Triacylglycerol Biosynthesis TG(18:2(9Z,12Z)/18:2(9Z,12Z)/20:4(5Z,8Z,11Z,14Z)) (SMP0075389); De Novo Triacylglycerol Biosynthesis TG(18:2(9Z,12Z)/18:2(9Z,12Z)/20:4(8Z,11Z,14Z,17Z)) (SMP0075390); De Novo Triacylglycerol Biosynthesis TG(18:2(9Z,12Z)/18:2(9Z,12Z)/20:5(5Z,8Z,11Z,14Z,17Z)) (SMP0075391); De Novo Triacylglycerol Biosynthesis TG(18:2(9Z,12Z)/18:2(9Z,12Z)/22:0) (SMP0075392); De Novo Triacylglycerol Biosynthesis TG(18:2(9Z,12Z)/18:2(9Z,12Z)/22:1(13Z)) (SMP0075393); De Novo Triacylglycerol Biosynthesis TG(18:2(9Z,12Z)/18:2(9Z,12Z)/22:2(13Z,16Z)) (SMP0075394); De Novo Triacylglycerol Biosynthesis TG(18:2(9Z,12Z)/18:2(9Z,12Z)/22:4(7Z,10Z,13Z,16Z)) (SMP0075395); De Novo Triacylglycerol Biosynthesis TG(18:2(9Z,12Z)/18:2(9Z,12Z)/22:5(4Z,7Z,10Z,13Z,16Z)) (SMP0075396); De Novo Triacylglycerol Biosynthesis TG(18:2(9Z,12Z)/18:2(9Z,12Z)/22:5(7Z,10Z,13Z,16Z,19Z)) (SMP0075397); De Novo Triacylglycerol Biosynthesis TG(18:2(9Z,12Z)/18:2(9Z,12Z)/22:6(4Z,7Z,10Z,13Z,16Z,19Z)) (SMP0075398); De Novo Triacylglycerol Biosynthesis TG(18:2(9Z,12Z)/18:2(9Z,12Z)/24:0) (SMP0075399); De Novo Triacylglycerol Biosynthesis TG(18:2(9Z,12Z)/18:2(9Z,12Z)/24:1(15Z)) (SMP0075400); De Novo Triacylglycerol Biosynthesis TG(18:2(9Z,12Z)/18:3(6Z,9Z,12Z)/18:3(6Z,9Z,12Z)) (SMP0075401); De Novo Triacylglycerol Biosynthesis TG(18:2(9Z,12Z)/18:3(6Z,9Z,12Z)/18:3(9Z,12Z,15Z)) (SMP0075402); De Novo Triacylglycerol Biosynthesis TG(18:2(9Z,12Z)/18:3(6Z,9Z,12Z)/18:4(6Z,9Z,12Z,15Z)) (SMP0075403); De Novo Triacylglycerol Biosynthesis TG(18:2(9Z,12Z)/18:3(6Z,9Z,12Z)/20:0) (SMP0075404); De Novo Triacylglycerol Biosynthesis TG(18:2(9Z,12Z)/18:3(6Z,9Z,12Z)/20:1(11Z)) (SMP0075405); De Novo Triacylglycerol Biosynthesis TG(18:2(9Z,12Z)/18:3(6Z,9Z,12Z)/20:2(11Z,14Z)) (SMP0075406); De Novo Triacylglycerol Biosynthesis TG(18:2(9Z,12Z)/18:3(6Z,9Z,12Z)/20:3(5Z,8Z,11Z)) (SMP0075407); De Novo Triacylglycerol Biosynthesis TG(18:2(9Z,12Z)/18:3(6Z,9Z,12Z)/20:3(8Z,11Z,14Z)) (SMP0075408); De Novo Triacylglycerol Biosynthesis TG(18:2(9Z,12Z)/18:3(6Z,9Z,12Z)/20:4(5Z,8Z,11Z,14Z)) (SMP0075409); De Novo Triacylglycerol Biosynthesis TG(18:2(9Z,12Z)/18:3(6Z,9Z,12Z)/20:4(8Z,11Z,14Z,17Z)) (SMP0075410); De Novo Triacylglycerol Biosynthesis TG(18:2(9Z,12Z)/18:3(6Z,9Z,12Z)/20:5(5Z,8Z,11Z,14Z,17Z)) (SMP0075411); De Novo Triacylglycerol Biosynthesis TG(18:2(9Z,12Z)/18:3(6Z,9Z,12Z)/22:0) (SMP0075412); De Novo Triacylglycerol Biosynthesis TG(18:2(9Z,12Z)/18:3(6Z,9Z,12Z)/22:1(13Z)) (SMP0075413); De Novo Triacylglycerol Biosynthesis TG(18:2(9Z,12Z)/18:3(6Z,9Z,12Z)/22:2(13Z,16Z)) (SMP0075414); De Novo Triacylglycerol Biosynthesis TG(18:2(9Z,12Z)/18:3(6Z,9Z,12Z)/22:4(7Z,10Z,13Z,16Z)) (SMP0075415); De Novo Triacylglycerol Biosynthesis TG(18:2(9Z,12Z)/18:3(6Z,9Z,12Z)/22:5(4Z,7Z,10Z,13Z,16Z)) (SMP0075416); De Novo Triacylglycerol Biosynthesis TG(18:2(9Z,12Z)/18:3(6Z,9Z,12Z)/22:5(7Z,10Z,13Z,16Z,19Z)) (SMP0075417); De Novo Triacylglycerol Biosynthesis TG(18:2(9Z,12Z)/18:3(6Z,9Z,12Z)/22:6(4Z,7Z,10Z,13Z,16Z,19Z)) (SMP0075418); De Novo Triacylglycerol Biosynthesis TG(18:2(9Z,12Z)/18:3(6Z,9Z,12Z)/24:0) (SMP0075419); De Novo Triacylglycerol Biosynthesis TG(18:2(9Z,12Z)/18:3(6Z,9Z,12Z)/24:1(15Z)) (SMP0075420); De Novo Triacylglycerol Biosynthesis TG(18:2(9Z,12Z)/18:3(9Z,12Z,15Z)/18:3(9Z,12Z,15Z)) (SMP0075421); De Novo Triacylglycerol Biosynthesis TG(18:2(9Z,12Z)/18:3(9Z,12Z,15Z)/18:4(6Z,9Z,12Z,15Z)) (SMP0075422); De Novo Triacylglycerol Biosynthesis TG(18:2(9Z,12Z)/18:3(9Z,12Z,15Z)/20:0) (SMP0075423); De Novo Triacylglycerol Biosynthesis TG(18:2(9Z,12Z)/18:3(9Z,12Z,15Z)/20:1(11Z)) (SMP0075424); De Novo Triacylglycerol Biosynthesis TG(18:2(9Z,12Z)/18:3(9Z,12Z,15Z)/20:2(11Z,14Z)) (SMP0075425); De Novo Triacylglycerol Biosynthesis TG(18:2(9Z,12Z)/18:3(9Z,12Z,15Z)/20:3(5Z,8Z,11Z)) (SMP0075426); De Novo Triacylglycerol Biosynthesis TG(18:2(9Z,12Z)/18:3(9Z,12Z,15Z)/20:3(8Z,11Z,14Z)) (SMP0075427); De Novo Triacylglycerol Biosynthesis TG(18:2(9Z,12Z)/18:3(9Z,12Z,15Z)/20:4(5Z,8Z,11Z,14Z)) (SMP0075428); De Novo Triacylglycerol Biosynthesis TG(18:2(9Z,12Z)/18:3(9Z,12Z,15Z)/20:4(8Z,11Z,14Z,17Z)) (SMP0075429); De Novo Triacylglycerol Biosynthesis TG(18:2(9Z,12Z)/18:3(9Z,12Z,15Z)/20:5(5Z,8Z,11Z,14Z,17Z)) (SMP0075430)